Organism: Homo sapiens

Regulation collected from pathway and interaction resources:
1. CD70 (CD70 antigen) activates [this gene product] [BioGRID, CellChatDB, CellPhoneDB, CellTalkDB, DLRP, Fantom5, Guide2Pharma, HINT, HPMR, HPRD, ICELLNET, KEGG, Kirouac2010, Ramilowski2015, SIGNOR, SPIKE, STRING, UniProt, Wang, Wojtowicz2020, connectomeDB2020, iTALK, scConnect; PMID 15723067, 7479974, 8120384, 8186199, 8580829, 9767422, 9862673, 21917027, 33961781, 34419446, 26697006, 12324477]
2. IL10 (Interleukin-10) acts on [this gene product] [Cellinker; PMID 9767422]
3. Signalling regulators without a cited paper, each activates [this gene product]: LITAF [Wang]
4. FOXP3 (Forkhead box protein P3) regulates transcription of [this gene product] [HTRIdb; PMID 20554955]
5. Binding partners, no direction known: SIVA1 [HINT, HPRD, IntAct, Lit-BM-17, SPIKE; PMID 16683188, 9177220]; TRAF2 [HINT, HPRD, Lit-BM-17, SPIKE; PMID 33961781, 9692890, 9582383, 26186194, 9794406, 16713569]; TRAF3 [HPRD, MPPI; PMID 9582383, 9794406]; TRAF5 [HPRD, SPIKE; PMID 9582383, 16189514]

Intercellular roles and location: adhesion, cell adhesion, cell surface, cell surface ligand, extracellular, intracellular, plasma membrane, plasma membrane transmembrane, receptor, transmembrane, transmembrane predicted

Target: CD27
Identifier: P26842
Protein name: CD27 antigen